24S-ethylcholesta-5,7-dien-3beta-ol (cpd34683) in ModelSEED biochemistry

formula C29H48O, charge 0, mass 412.698; SMILES CC[C@@H](CC[C@@H](C)[C@H]1CC[C@H]2C3=CC=C4C[C@@H](O)CC[C@]4(C)[C@H]3CC[C@]12C)C(C)C; InChIKey ARVGMISWLZPBCH-WGDHXTRRSA-N

Synonyms: 7-dehydroclionasterol; moonisterol; porifersta-5,7-dienol

MetaCyc CPD-14900

Formed in:
- NADPH + H+ + (22E,24R)-24-ethylcholesta-5,7,22-trien-3-beta-ol => NADP + 24S-ethylcholesta-5,7-dien-3beta-ol (rxn40879)
- O2 + 2 H+ + 2 FERROCYTOCHROME-B5 + 22-dihydrochondrillasterol <=> 2 H2O + 2 FERRICYTOCHROME-B5 + 24S-ethylcholesta-5,7-dien-3beta-ol (rxn48301)